Kinetic measurements of one enzymatic reaction
Escherichia coli: ribose-5-phosphate isomerase (EC 5.3.1.6).
  forward direction; rate law Inhibition; recombinant; pH 7.8, 37 °C; Ki(Phosphoenolpyruvate) 0.01 M
  forward direction; rate law Michaelis-Menten; pH 7.5, 37 °C; concentration(unknown compound) 8.334e-07 katal l^-1, Km(D-Ribose 5-phosphate) 0.0053 ± 0.0003 M
  forward direction; rate law Michaelis-Menten; pH 7.5, 37 °C; concentration(unknown compound) 8.334e-07 katal l^-1, Km(D-Ribose 5-phosphate) 0.0044 ± 0.0005 M
  forward direction; rate law Michaelis-Menten; pH 7.5, 37 °C; Km(D-Ribose 5-phosphate) 0.0008 ± 0.00018 M, concentration(unknown compound) 8.334e-07 katal l^-1
  forward direction; rate law Michaelis-Menten; pH 7.5, 37 °C; concentration(unknown compound) 8.334e-07 katal l^-1, Km(D-Ribose 5-phosphate) 0.00083 ± 0.00013 M
Escherichia coli: ribose-5-phosphate isomerase (EC 5.3.1.6), rpiA (P0A7Z0). Source: Two ribose-5-phosphate isomerases from Escherichia coli K12: partial characterisation of the enzymes and consideration of their possible physiological roles (PMID 1104357).
  forward direction; rate law Michaelis-Menten; pH 7.5, 37 °C; Km(D-Ribose 5-phosphate) 0.0059 ± 0.0009 M, concentration(unknown compound) 2.083e-05 katal l^-1
Escherichia coli: ribose-5-phosphate isomerase (EC 5.3.1.6), rpiA (P0A7Z0). Source: Structure of Escherichia Coli ribose-5-phosphate Isomerase: A Ubiquitous Enzyme of the Pentose Phosphate Pathway and the Calvin Cycle (PMID 12517338).
  forward direction; rate law Michaelis-Menten; recombinant; 37 °C; Km(D-Ribose 5-phosphate) 0.0031 ± 0.0002 M, concentration(D-Ribose 5-phosphate) 0 to 0.04 M, concentration(unknown compound) 2.2e-09 M, kcat/Km(D-Ribose 5-phosphate) 6.8e+05 M^-1 s^-1, kcat 2100 ± 300 s^-1
  forward direction; inhibited by Arabinose 5-phosphate; rate law Inhibition; recombinant; 37 °C; concentration(unknown compound) 2.2e-09 M, Ki(Arabinose 5-phosphate) 0.0021 ± 0.0009 M, concentration(Arabinose 5-phosphate) 0 to 0.003 M, concentration(D-Ribose 5-phosphate) 0 to 0.04 M
Escherichia coli: ribose-5-phosphate isomerase (EC 5.3.1.6), rpiA (P0A7Z0), rpiB (P37351). Source: D-ribose-5-phosphate isomerase from spinach: heterologous overexpression, purification, characterization, and site-directed mutagenesis of the recombinant enzyme (PMID 10620366).
  forward direction; rate law Michaelis-Menten; pH 8, 25 °C; concentration(D-Ribose 5-phosphate) 0 to 0.002 M, concentration(unknown compound) 1.667e-07 to 1.667e-06 katal l^-1, Km(D-Ribose 5-phosphate) 0.00089 M
Escherichia coli: ribose-5-phosphate isomerase (EC 5.3.1.6), rpiB (P37351). Source: Two ribose-5-phosphate isomerases from Escherichia coli K12: partial characterisation of the enzymes and consideration of their possible physiological roles (PMID 1104357).
  forward direction; rate law Michaelis-Menten; pH 7.5, 37 °C; concentration(unknown compound) 8.334e-07 katal l^-1, Km(D-Ribose 5-phosphate) 0.0005 ± 0.00012 M
  forward direction; rate law Michaelis-Menten; pH 7.5, 37 °C; Km(D-Ribose 5-phosphate) 0.00053 ± 0.00029 M, concentration(unknown compound) 8.334e-07 katal l^-1
Escherichia coli: ribose-5-phosphate isomerase (EC 5.3.1.6), rpiB (P37351). Source: The 2.2 A resolution structure of RpiB/AlsB from Escherichia coli illustrates a new approach to the ribose-5-phosphate isomerase reaction (PMID 14499611).
  forward direction; rate law Michaelis-Menten; recombinant; pH 7.8, 37 °C; kcat 69 s^-1, concentration(D-Ribose 5-phosphate) 0 to 0.03 M, kcat/Km(D-Ribose 5-phosphate) 5.6e+07 M^-1 s^-1, Km(D-Ribose 5-phosphate) 0.00123 M, concentration(unknown compound) 3e-08 M
  forward direction; inhibited by Arabinose 5-phosphate; rate law Inhibition; recombinant; pH 7.8, 37 °C; Ki(Arabinose 5-phosphate) 0.01 M
  forward direction; inhibited by Fructose 6-phosphate; rate law Inhibition; recombinant; pH 7.8, 37 °C; Ki(Fructose 6-phosphate) 0.05 M
Escherichia coli: ribose-5-phosphate isomerase (EC 5.3.1.6), rpiB (P37351). Source: D-ribose-5-phosphate isomerase B from Escherichia coli is also a functional D-allose-6-phosphate isomerase, while the Mycobacterium tuberculosis enzyme is not (PMID 18640127).
  forward direction; rate law Michaelis-Menten; recombinant; pH 7.4, 37 °C; kcat 52 ± 2 s^-1, concentration(D-Ribose 5-phosphate) 0.001 to 0.01 M, kcat/Km(D-Ribose 5-phosphate) 4.7e+04 ± 9000 M^-1 s^-1, Km(D-Ribose 5-phosphate) 0.0011 ± 0.0002 M, concentration(unknown compound) 9.3e-08 M
  forward direction; kcat/Km(D-Ribose 5-phosphate) 2500 M^-1 s^-1, Km(D-Ribose 5-phosphate) 0.0008 M, kcat 2 s^-1
Escherichia coli: ribose-5-phosphate isomerase (EC 5.3.1.6), rpiB (P37351), rpiA (P0A7Z0). Source: D-ribose-5-phosphate isomerase from spinach: heterologous overexpression, purification, characterization, and site-directed mutagenesis of the recombinant enzyme (PMID 10620366).
  forward direction; inhibited by Phosphate; rate law Competitive inhibition; pH 8, 25 °C; concentration(D-Ribose 5-phosphate) 0.002 M, Ki(Phosphate) 0.0102 M, concentration(unknown compound) 1.667e-07 to 1.667e-06 katal l^-1
Lactobacillus casei: glucose-6-phosphate isomerase (EC 5.3.1.9). Source: Functional multiplicity of phosphoglucose isomerase from Lactobacillus casei (PMID 6251893).
  forward direction; rate law Michaelis-Menten; pH 3, 37 °C; concentration(unknown compound) 0.0005 to 0.001 mg/ml, Km(D-Ribose 5-phosphate) 1.8e-05 M, concentration(D-Ribose 5-phosphate) 0.0012 M
  forward direction; rate law Michaelis-Menten; pH 7, 37 °C; Km(D-Ribose 5-phosphate) 0.0002 M, concentration(D-Ribose 5-phosphate) 0.0012 M, concentration(unknown compound) 0.0005 to 0.001 mg/ml
  forward direction; rate law Michaelis-Menten; pH 7, 37 °C; concentration(D-Ribose 5-phosphate) 0.0012 M, concentration(unknown compound) 0.0005 to 0.001 mg/ml, Km(D-Ribose 5-phosphate) 0.0002 M
  forward direction; inhibited by Erythrose-4-phosphate; rate law Inhibition; pH 7.5, 37 °C; concentration(Erythrose-4-phosphate) 0 to 0.00015 M, Ki(Erythrose-4-phosphate) 1.5e-05 M, concentration(D-Ribose 5-phosphate) 0.01 M
Mycobacterium tuberculosis: ribose-5-phosphate isomerase (EC 5.3.1.6), rpiB (P9WKD7). Source: D-ribose-5-phosphate isomerase B from Escherichia coli is also a functional D-allose-6-phosphate isomerase, while the Mycobacterium tuberculosis enzyme is not (PMID 18640127).
  forward direction; rate law Michaelis-Menten; recombinant; pH 7.4, 37 °C; Km(D-Ribose 5-phosphate) 0.001 ± 0.0004 M, kcat/Km(D-Ribose 5-phosphate) 5e+04 ± 2e+04 M^-1 s^-1, kcat 47 ± 2 s^-1, concentration(unknown compound) 9.5e-08 M, concentration(D-Ribose 5-phosphate) 0.001 to 0.02 M
  forward direction; inhibited by D-Allose 6-phosphate; concentration(Enzyme) 9.5e-08 M, concentration(D-Ribose 5-phosphate) 0.002 M, concentration(D-Allose 6-phosphate) 1e-05 to 0.005 M, IC50(D-Allose 6-phosphate) 0.002 ± 0.0004 M
  forward direction; inhibited by D-Psicose 6-phosphate; concentration(Enzyme) 9.5e-08 M, concentration(D-Ribose 5-phosphate) 0.002 M, IC50(D-Psicose 6-phosphate) 0.0063 ± 0.0005 M, concentration(D-Psicose 6-phosphate) 1e-05 to 0.004 M
Saccharomyces cerevisiae: ribose-5-phosphate isomerase (EC 5.3.1.6), RKI1 (Q12189). Source: Pyridoxine biosynthesis in yeast: participation of ribose 5-phosphate ketol-isomerase (PMID 14690456).
  forward direction; rate law Michaelis-Menten; recombinant; pH 8.6, 25 °C; concentration(D-Ribose 5-phosphate) 0.0005 to 0.02 M, Km(D-Ribose 5-phosphate) 0.00178 ± 8e-05 M, kcat 653 ± 7.4 s^-1
  forward direction; concentration(D-Ribose 5-phosphate) 0.0005 to 0.04 M, Km(D-Ribose 5-phosphate) 0.0232 ± 0.0073 M, kcat 3.6 ± 0.6 s^-1
Spinacia oleracea: ribose-5-phosphate isomerase (EC 5.3.1.6), Q8RU73. Source: D-ribose-5-phosphate isomerase from spinach: heterologous overexpression, purification, characterization, and site-directed mutagenesis of the recombinant enzyme (PMID 10620366).
  forward direction; rate law Michaelis-Menten; recombinant; pH 8, 25 °C; concentration(unknown compound) 1.667e-07 to 1.667e-06 katal l^-1, kcat/Km(D-Ribose 5-phosphate) 5.46e+06 M^-1 s^-1, Km(D-Ribose 5-phosphate) 0.00063 ± 4.8e-05 M, kcat 3440 ± 60 s^-1, concentration(D-Ribose 5-phosphate) 0 to 0.002 M
  forward direction; kcat/Km(D-Ribose 5-phosphate) 75.8 M^-1 s^-1, Km(D-Ribose 5-phosphate) 0.00056 ± 1.1e-05 M, concentration(Enzyme) 1.667e-07 to 1.667e-06 katal l^-1, concentration(D-Ribose 5-phosphate) 0 to 0.002 M, kcat 0.0421 ± 0.0002 s^-1
  forward direction; Km(D-Ribose 5-phosphate) 0.00052 ± 2.5e-05 M, concentration(D-Ribose 5-phosphate) 0 to 0.002 M, kcat 13.2 ± 0.2 s^-1, kcat/Km(D-Ribose 5-phosphate) 2.52e+04 M^-1 s^-1, concentration(Enzyme) 1.667e-07 to 1.667e-06 katal l^-1
  forward direction; concentration(D-Ribose 5-phosphate) 0 to 0.002 M, kcat/Km(D-Ribose 5-phosphate) 8.1e+05 M^-1 s^-1, Km(D-Ribose 5-phosphate) 0.00117 ± 6e-05 M, concentration(Enzyme) 1.667e-07 to 1.667e-06 katal l^-1, kcat 946 ± 17 s^-1
  forward direction; concentration(D-Ribose 5-phosphate) 0 to 0.002 M, Km(D-Ribose 5-phosphate) 0.00441 ± 0.00052 M, kcat/Km(D-Ribose 5-phosphate) 575 M^-1 s^-1, concentration(Enzyme) 1.667e-07 to 1.667e-06 katal l^-1, kcat 2.54 ± 0.52 s^-1
  forward direction; inhibited by Phosphate; rate law Competitive inhibition; recombinant; pH 8, 25 °C; concentration(unknown compound) 1.667e-07 to 1.667e-06 katal l^-1, Ki(Phosphate) 0.0079 M, concentration(D-Ribose 5-phosphate) 0.002 M
  forward direction; inhibited by D-Arabinose 5-phosphate; rate law Competitive inhibition; recombinant; pH 8, 25 °C; Ki(D-Arabinose 5-phosphate) 0.0007 M, concentration(D-Ribose 5-phosphate) 0.002 M, concentration(unknown compound) 1.667e-07 to 1.667e-06 katal l^-1
  forward direction; inhibited by D-Xylulose 5-phosphate; rate law Competitive inhibition; recombinant; pH 8, 25 °C; concentration(D-Ribose 5-phosphate) 0.002 M, concentration(unknown compound) 1.667e-07 to 1.667e-06 katal l^-1, Ki(D-Xylulose 5-phosphate) 0.004 M
  forward direction; activated by Ethylamine; concentration(D-Ribose 5-phosphate) 0.002 M, concentration(Enzyme) 1.667e-07 to 1.667e-06 katal l^-1, Kd(Ethylamine) 0.07 M, kcat 10.7 s^-1
Spinacia oleracea: ribose-5-phosphate isomerase (EC 5.3.1.6), Q8RU73. Source: Inhibition of ribose-5-phosphate isomerase by 4-phosphoerythronate (PMID 447684).
  forward direction; rate law Michaelis-Menten; pH 6.39, 26 °C; concentration(unknown compound) 8.334e-06 katal l^-1, concentration(D-Ribose 5-phosphate) 0.002 to 0.03 M, Km(D-Ribose 5-phosphate) 0.0033 M
  forward direction; inhibited by 4-Phospho-D-erythronate; rate law Competitive inhibition; pH 6.39, 26 °C; Ki(4-Phospho-D-erythronate) 4.8e-06 M, concentration(unknown compound) 8.334e-06 katal l^-1, concentration(D-Ribose 5-phosphate) 0.002 to 0.03 M
  forward direction; inhibited by D-5-Phosphoribonic acid; rate law Competitive inhibition; pH 6.39, 26 °C; concentration(D-Ribose 5-phosphate) 0.002 to 0.03 M, Ki(D-5-Phosphoribonic acid) 0.000119 M, concentration(unknown compound) 8.334e-06 katal l^-1
  forward direction; inhibited by Malonate; rate law Inhibition; pH 6.39, 26 °C; Ki(Malonate) 0.0013 M, concentration(unknown compound) 8.334e-06 katal l^-1
  forward direction; inhibited by D-Erythronic acid; rate law Inhibition; pH 6.39, 26 °C; Ki(D-Erythronic acid) 0.00032 M, concentration(unknown compound) 8.334e-06 katal l^-1
  forward direction; inhibited by 3-Phospho-D-glycerate; rate law Inhibition; pH 6.39, 26 °C; concentration(unknown compound) 8.334e-06 katal l^-1, Ki(3-Phospho-D-glycerate) 0.0013 M
  forward direction; inhibited by D-Erythrose 4-phosphate; rate law Inhibition; pH 6.39, 26 °C; Ki(D-Erythrose 4-phosphate) 0.00067 M, concentration(unknown compound) 8.334e-06 katal l^-1

Reaction: D-Ribose 5-phosphate <-> D-Ribulose 5-phosphate (SABIO-RK)